GOPC
Type: protein
Organism: Homo sapiens
Identifier: Q9HD26
Protein name: Golgi-associated PDZ and coiled-coil motif-containing protein

Curated causal relations that act on it:
1. GOLGA3 (Golgin subfamily A member 3) up-regulates the activity of GOPC by binding.
  Evidence (PMID 15951434; Homo sapiens, HeLa cell): Golgin-160 belongs to the golgin family of Golgi-localized proteins, which have been implicated in Golgi structure and function. PIST (also known as GOPC, CAL, and FIG) has been implicated in the trafficking of a subset of plasma membrane proteins, supporting a role of golgin-160 in vesicular trafficking. binding of golgin-160, TC10, and syntaxin-6 to PIST may coordinate membrane trafficking of some plasma membrane proteins in cell types where these proteins are expressed.